Reaction: NAD+ + D-Arabinose <-> NADH + H+ + D-Arabinono-1,4-lactone (SABIO-RK)

Microbacterium luteolum: pyridoxal 4-dehydrogenase (EC 1.1.1.107), pld1 (Q76KC2). Source: Molecular cloning, expression, and properties of an unusual aldo-keto reductase family enzyme, pyridoxal 4-dehydrogenase, that catalyzes irreversible oxidation of pyridoxal (PMID 15226311).
  - D-Arabinose + NAD+ => NADH + D-Arabinono-1,4-lactone; recombinant; pH 8, 30 °C; kcat/Km(D-Arabinose) 1.923e+05 M^-1 s^-1, concentration(NAD+) 0.001 M, Km(D-Arabinose) 0.00091 ± 8e-05 M, kcat 175 ± 1.9 s^-1
Saccharomyces cerevisiae: D-arabinose 1-dehydrogenase (EC 1.1.1.116), ARA2 (Q04212). Source: NAD+-specific D-arabinose dehydrogenase and its contribution to erythroascorbic acid production in Saccharomyces cerevisiae (PMID 17097644).
  - NAD+ + D-Arabinose => D-Arabinono-1,4-lactone + H+ + NADH; recombinant; pH 8.2, 25 °C; concentration(D-Arabinose) 0 to 0.002 M, Vmax 4e-08 mol s^-1 g^-1, concentration(NAD+) 0.005 M, Km(D-Arabinose) 0.00078 M
  - NAD+ + D-Arabinose => NADH + H+ + D-Arabinono-1,4-lactone; recombinant; pH 8.2, 25 °C; concentration(D-Arabinose) 0.002 M, concentration(NAD+) 0 to 0.005 M, Km(NAD+) 0.0041 M
Sus scrofa: D-threo-aldose 1-dehydrogenase (EC 1.1.1.122). Source: Isolation of diphosphopyridine nucleotide-dependent L-fucose dehydrogenase from pork liver (PMID 4309152).
  - D-Arabinose + NAD+ => H+ + NADH + D-Arabinono-1,4-lactone; tissue liver; rate law Michaelis-Menten; pH 8, 37 °C; Km(D-Arabinose) 0.0021 M, concentration(unknown compound) 0.0027 mg/ml, concentration(NAD+) 0.0005 M, concentration(D-Arabinose) 0 to 0.0025 M